Organism: Homo sapiens
Source: Surfaceome, functional category of intercellular communication
Parent category: receptor

Members (14):
1. EPHA1, EPHA10, EPHA2, EPHA3, EPHA4, EPHA5, EPHA6, EPHA7, EPHA8, EPHB1, EPHB2, EPHB3, EPHB4, EPHB6

Category: eph